E3 ubiquitin-protein ligase MIB1 (gene MIB1, UniProt Q86YT6, HMDBP11557, locus 18q11.2); also called DAPK-interacting protein 1, DIP-1, Mind bomb homolog 1, Zinc finger ZZ type with ankyrin repeat domain protein 2

Organism: Homo sapiens
Type: enzyme
EC: 2.3.2.27
Location: Cell membrane; Cytoplasm
General function: Involved in ubiquitin-protein ligase activity
Specific function: E3 ubiquitin-protein ligase that mediates ubiquitination of Delta receptors, which act as ligands of Notch proteins. Positively regulates the Delta-mediated Notch signaling by ubiquitinating the intracellular domain of Delta, leading to endocytosis of Delta receptors. Probably mediates ubiquitination and subsequent proteasomal degradation of DAPK1, thereby antagonizing anti-apoptotic effects of DAPK1 to promote TNF- induced apoptosis
Domains: ZZ (PF00569), Ank (PF00023), MIB_HERC2 (PF06701)

Associated metabolites
Adenosine monophosphate; Pyrophosphate; Adenosine triphosphate; Phosphate

Gene Ontology
Function: small conjugating protein ligase activity; ion binding; ubiquitin-protein ligase activity; cation binding; metal ion binding; binding; catalytic activity; acid-amino acid ligase activity; transition metal ion binding; zinc ion binding; ligase activity, forming carbon-nitrogen bonds; protein binding; ligase activity
Process: protein ubiquitination; macromolecule metabolic process; macromolecule modification; protein modification process; protein modification by small protein conjugation; protein modification by small protein conjugation or removal; metabolic process

References
PMID 14702039, PMID 15489334, PMID 17974005, PMID 10718198, PMID 12530964, PMID 15048887